Cornea development in camera-type eye enabled by sich211-220p4.1 Drer
GO-CAM causal activity model. Organism: Danio rerio.
Gene products: znf469

Activities:
1. activity of znf469 [mutant phenotype: PMID 37256609]
   is causally upstream of or within substantia propria of cornea development [mutant phenotype: PMID 37256609]
2. activity of znf469 [mutant phenotype: PMID 37256609]
   is causally upstream of or within cornea development in camera-type eye [mutant phenotype: PMID 37256609]